Organism: Homo sapiens

Regulation collected from pathway and interaction resources:
- CTNNB1 (Catenin beta-1) activates [this gene product] [BioGRID, CancerCellMap, DIP, HINT, HPRD, InnateDB, IntAct, KEGG, Lit-BM-17, MPPI, NetPath, SPIKE, Wang; PMID 11348595, 12060769, 15023525, 18593907, 10085258, 16983094, 22056988, 25344754, 7954478, 10652321, 11113628, 11245482, 11401320, 11801604, 12169098, 12640114, 12875984, 14706341, 15294866, 16184169, 16212417, 16574648, 16909210, 17087658, 17220478, 17524503, 18593713, 19016843, 22158051, 22850631, 25466890, 33961781, 34591612, 35271311, 9326449, 9405455, 11226248, 17057644, 7542250, 9512503, 16126725, 16219695, 16546130, 9700170, 17237808, 24424122, 10381631, 10772923, 11254878, 11712088, 11960376, 12061792, 12830000, 16125672, 17909039, 22375065, 22715382, 22752307, 23180380, 24798214, 25468996, 7876318, 8227214, 9233779, 9535896, 9819408, 17145710]
- CTNND1 (Catenin delta-1) activates [this gene product] [BioGRID, HINT, HPRD, InnateDB, IntAct, KEGG, Lit-BM-17, SIGNOR, SPIKE, Wang; PMID 12427869, 29207493, 10409703, 12640114, 12707304, 17261850, 19114997, 20371349, 22850631, 25466890, 33961781, 34591612, 7651399, 8660921, 10225956, 10629228, 10931041, 11226248, 7542250, 19604117, 24424122, 19711372, 21670201, 22715382, 22752307, 23180380, 25468996, 7876318, 9535896, 14610055, 20940130]
- GSK3B (Glycogen synthase kinase-3 beta) activates [this gene product] [ACSN, HPRD, PhosphoPoint, PhosphoSite, REACH, SIGNOR, iPTMnet; PMID 10671551, 10671552, 11274345, 11348595, 11967263, 12040186, 12615961, 14663202, 15020233, 15465828, 16039586, 16371461, 16611981, 16944320, 17052453, 17444818, 17928543, 18455992, 19575820, 19797085, 20080742, 20537194, 8524413, 9832503, 24063632]
- SMAD3 (SMAD family member 3) inhibits [this gene product] [ACSN, Cui2007, Wang; PMID 11074002, 11309385, 12508111, 12743038, 14673164, 15169839, 17018611, 17615296, 19597490, 19839049, 20519943, 20818389, 21041997, 21224848, 21685935, 225147423, 22514743, 22796940, 9389648]
- ZEB1 (Zinc finger E-box-binding homeobox 1) inhibits (majority of sources) or activates [this gene product] [ACSN, Cui2007, Wang; PMID 11074002, 11309385, 12508111, 12743038, 14673164, 15169839, 17615296, 19597490, 19839049, 20519943, 20818389, 21224848, 21685935, 225147423, 22796940, 9389648]
- CSNK2A1 (Casein kinase II subunit alpha) activates [this gene product] [ACSN, HPRD, HPRD-phos, PhosphoPoint, PhosphoSite, SIGNOR, SPIKE, Wang, iPTMnet, phosphoELM; PMID 10671551, 10671552, 10747897, 10837139, 11348595, 11689703, 11972058, 16707567, 17374729, 17928543, 20558317, 20976471, 21285348, 21506126]
- EGFR (Epidermal growth factor receptor) activates [this gene product] [ACSN, BioGRID, HINT, HPRD, InnateDB, IntAct, Lit-BM-17, PhosphoPoint, Wang; PMID 12040186, 14585353, 17496910, 19568798, 22558232, 10969083, 14681060, 17548604, 24658140, 25402006, 25241761, 31980649, 24189400, 25468996]
- HDAC2 (Histone deacetylase 2) inhibits [this gene product] [ACSN, HPRD, Lit-BM-17, Wang; PMID 11309385, 12508111, 14673164, 15169839, 17018611, 17615296, 19597490, 20519943, 20818389, 21685935, 22514743, 22796940, 15388328, 25241761]
- [this gene product] ([this gene product]) acts on [this gene product] [BioGRID, CellChatDB, DIP, HINT, HPRD, InnateDB, IntAct, Lit-BM-17, NetPath; PMID 10202138, 19114658, 19646884, 21300292, 23112161, 12370292, 19604491, 24725409, 27120112, 36157596, 9700170, 10910767, 10085258]
- CTBP1 (C-terminal-binding protein 1) inhibits (majority of sources) or activates [this gene product] [ACSN, Wang; PMID 11309385, 12508111, 14673164, 15169839, 17508028, 17615296, 19597490, 20519943, 20818389, 21416054, 21685935, 22370643, 22796940]
- EZH2 (Histone-lysine N-methyltransferase EZH2) inhibits [this gene product] [ACSN, SPIKE; PMID 11309385, 12508111, 14673164, 15169839, 17018611, 17615296, 19597490, 20519943, 20818389, 21685935, 22514743, 22796940, 20574448]
- HDAC1 (Histone deacetylase 1) inhibits [this gene product] [ACSN, HPRD; PMID 11309385, 12508111, 14673164, 15169839, 17508028, 17615296, 19597490, 20519943, 20818389, 21685935, 22370643, 22796940, 15388328]
- PTP4A3 (Protein tyrosine phosphatase type IVA 3) activates [this gene product] [ACSN, Wang; PMID 11309385, 12508111, 14673164, 15169839, 17615296, 19597490, 20519943, 20818389, 21685935, 22796940, 23691193, 24376839]
- SNAI1 (Zinc finger protein SNAI1) inhibits [this gene product] [ACSN, Cui2007, SPIKE, Wang; PMID 11309385, 12508111, 14673164, 15169839, 17018611, 17615296, 19597490, 20519943, 20818389, 21685935, 22514743, 22796940]
- SNAI2 (Zinc finger protein SNAI2) inhibits [this gene product] [ACSN, SPIKE, Wang; PMID 11309385, 12508111, 14673164, 15169839, 17508028, 17615296, 19597490, 20519943, 20818389, 21685935, 22370643, 22796940]
- TWIST1 (Twist-related protein 1) inhibits [this gene product] [ACSN, SPIKE, Wang; PMID 11309385, 12508111, 14673164, 15169839, 15640618, 17615296, 19597490, 20519943, 20818389, 21685935, 22796940, 18062917]
- ZEB2 (Zinc finger E-box-binding homeobox 2) inhibits [this gene product] [ACSN, Wang; PMID 11309385, 12508111, 14673164, 15169839, 17615296, 19597490, 19839049, 20519943, 20818389, 21685935, 225147423, 22796940]
- CSNK2B (Casein kinase II subunit beta) activates [this gene product] [ACSN, Wang; PMID 10671551, 10747897, 10837139, 11689703, 11972058, 16707567, 17374729, 20558317, 20976471, 21285348, 21506126]
- CCNB1 (G2/mitotic-specific cyclin-B1) acts on [this gene product] [ACSN, HINT; PMID 12124778, 15279786, 15917306, 17303408, 17660363, 18590585, 19652693, 7575488, 20383333, 34942119]
- CDC14A (Dual specificity protein phosphatase CDC14A) activates [this gene product] [ACSN, SPIKE; PMID 15279786, 17303408, 17660363, 18590585, 20144767, 7575488, 11598127, 15840442, 18319725]
- CBLL1 (E3 ubiquitin-protein ligase Hakai) activates [this gene product] [BioGRID, HINT, HPRD, Lit-BM-17, Wang; PMID 16336960, 22252131, 29356040, 11836526, 21685945, 22850631, 19711372, 22715382]
- FGFR1 (Fibroblast growth factor receptor 1) acts on [this gene product] [ACSN, BioGRID, HINT, Lit-BM-17, SPIKE; PMID 12040186, 14585353, 17496910, 19568798, 22558232, 27371729, 11401320, 25241761]
- MET (Hepatocyte growth factor receptor) activates [this gene product] [ACSN, Cellinker, InnateDB, Wang; PMID 12040186, 14585353, 17496910, 19568798, 22558232, 17336101, 16909210]
- SRC (Proto-oncogene tyrosine-protein kinase Src) activates or inhibits [this gene product] [BioGRID, NCI-PID, PhosphoSite, REACH, RLIMS-P, Reactome, SIGNOR, Sparser, Wang; PMID 10744074, 31286874, 11836526, 15601859, 20371349, 26549256, 27203386]
- ERBB2 (Receptor tyrosine-protein kinase erbB-2) acts on [this gene product] [ACSN, InnateDB; PMID 12040186, 14585353, 17496910, 19568798, 22558232, 7999105]
- IGF1R (Insulin-like growth factor 1 receptor) acts on [this gene product] [ACSN, Cellinker; PMID 12040186, 14585353, 17496910, 19568798, 22558232, 22479204]
- PLK1 (Serine/threonine-protein kinase PLK1) inhibits [this gene product] [ACSN, REACH, SIGNOR, Sparser; PMID 18931676, 19270156, 19622404, 19686080, 23972993, 33310066]
- EPHA2 (Ephrin type-A receptor 2) acts on [this gene product] [ACSN; PMID 12040186, 14585353, 17496910, 19568798, 22558232]
- ERBB3 (Receptor tyrosine-protein kinase erbB-3) acts on [this gene product] [ACSN; PMID 12040186, 14585353, 17496910, 19568798, 22558232]
- PSEN1 (Presenilin-1) activates [this gene product] [BioGRID, HINT, HPRD, InnateDB, SPIKE, Wang; PMID 10635315, 11953314, 16126725, 34591612, 11226248]
- CCNA2+CDK2 complex activates (majority of sources) or inhibits [this gene product] [SIGNOR, SPIKE; PMID 23972993, 10548110, 18319725]
- MAD2L2 (Mitotic spindle assembly checkpoint protein MAD2B) inhibits [this gene product] [HINT, HPRD, SPIKE; PMID 11459826, 32811646, 20074045]
- ARVCF (Splicing regulator ARVCF) activates [this gene product] [HPRD, SIGNOR; PMID 11058098, 14610055]
- CCNB1+CDK1 complex activates [this gene product] [SPIKE; PMID 10548110, 18319725]
- CSNK1D (Casein kinase I isoform delta) inhibits [this gene product] [PhosphoSite, SIGNOR, iPTMnet, phosphoELM; PMID 17353278, 22770219]
- CSNK1E (Casein kinase I isoform epsilon) inhibits [this gene product] [PhosphoSite, SIGNOR, SPIKE, iPTMnet, phosphoELM; PMID 17353278, 20940130]
- CTNND2 (Catenin delta-2) activates [this gene product] [HPRD, SIGNOR; PMID 9971746, 14610055]
- ACTR2+ACTR3+ARPC1A+ARPC1B+ARPC2+ARPC3+ARPC4+ARPC5+ARPC5L complex activates [this gene product] [SPIKE; PMID 11882288]
- ADAM10 (Disintegrin and metalloproteinase domain-containing protein 10) activates [this gene product] [SIGNOR, Wang; PMID 26284334]
- ANK3 (Ankyrin-3) activates [this gene product] [SIGNOR; PMID 17620337]
- BTRC+CUL1+SKP1 complex inhibits [this gene product] [SIGNOR; PMID 23972993]
- CASP3 (Caspase-3) acts on [this gene product] [ELM, HPRD, HPRD-phos, InnateDB; PMID 11076937]
- CDC14B (Dual specificity protein phosphatase CDC14B) activates [this gene product] [SIGNOR; PMID 18662541]
- CDK2 (Cyclin-dependent kinase 2) inhibits [this gene product] [SIGNOR; PMID 23972993]
- CDK5 (Cyclin-dependent kinase 5) inhibits [this gene product] [SIGNOR; PMID 22836916]
- CHEK1 (Serine/threonine-protein kinase Chk1) inhibits [this gene product] [SIGNOR; PMID 32345958]
- CSE1L (Exportin-2) activates [this gene product] [HPRD, KEGG; PMID 12061792]
- CSNK1A1 (Casein kinase I isoform alpha) inhibits [this gene product] [PhosphoSite, SIGNOR, iPTMnet, phosphoELM; PMID 17353278]
- CSNK2A1+CSNK2B complex activates [this gene product] [SPIKE; PMID 10671552]
- CSNK2A2 (Casein kinase II subunit alpha') activates [this gene product] [HPRD, PhosphoPoint, PhosphoSite, Wang, phosphoELM; PMID 10671552]
- CTNNA3 (Catenin alpha-3) activates [this gene product] [SIGNOR; PMID 21598020]
- FOXM1 (Forkhead box protein M1) activates [this gene product] [SPIKE, Wang; PMID 18758239]
- GNA12 (Guanine nucleotide-binding protein subunit alpha-12) activates [this gene product] [HPRD, Wang; PMID 11136230]
- GNA13 (Guanine nucleotide-binding protein subunit alpha-13) activates [this gene product] [HPRD, Wang; PMID 11136230]
- MAK (Serine/threonine-protein kinase MAK) inhibits [this gene product] [SIGNOR; PMID 21986944]
- MARCHF8 (E3 ubiquitin-protein ligase MARCHF8) inhibits [this gene product] [SIGNOR; PMID 33540066]
- PRKCD (Protein kinase C delta type) inhibits [this gene product] [PhosphoSite, REACH, SIGNOR, Sparser, iPTMnet; PMID 27203386]
- PRKD1 (Serine/threonine-protein kinase D1) activates [this gene product] [SIGNOR, SPIKE, Wang; PMID 15695390]
- PTPN23 (Tyrosine-protein phosphatase non-receptor type 23) acts on [this gene product] [DEPOD; PMID 21724833]
- PTPRT (Receptor-type tyrosine-protein phosphatase T) acts on [this gene product] [DEPOD; PMID 16973135]
- RNF43 (E3 ubiquitin-protein ligase RNF43) inhibits [this gene product] [SIGNOR; PMID 31286874]
- TBK1 (Serine/threonine-protein kinase TBK1) inhibits [this gene product] [SIGNOR; PMID 33310066]
- USP28 (Ubiquitin carboxyl-terminal hydrolase 28) activates [this gene product] [SIGNOR; PMID 18662541]
- Signalling regulators without a cited paper, each activates [this gene product]: ADAM15, AFDN, APH1A, APH1B, EGF, FYN, GDNF, GFRA1, GJA1, KLK6, MMP3, MMP7, MYC, NCSTN, PDCD4, PPARGC1A, PSENEN, RAP1A, RAP1B, RET, SUMO1 [Wang]; BCAR1 [KEGG]
- Signalling regulators without a cited paper, each inhibits [this gene product]: AR, CDC42, CDK5R1, EDN1, FXYD5, ILK, LEF1, MACROD1, RAC1, SNAI3, SPARC, TBX3 [Wang]
- SNAI1 (Zinc finger protein SNAI1) represses transcription of [this gene product] [DoRothEA-A, ExTRI, HTRI, HTRIdb, IntAct, NTNU.Curated, Pavlidis2021, SIGNOR, TRRUST, DoRothEA confidence A; PMID 10655587, 11912130, 12161443, 12508111, 12579345, 12668723, 14673164, 15026811, 15300012, 15311212, 15448698, 15492833, 16273209, 16322400, 16424022, 16502042, 16617148, 16804902, 17060462, 17082242, 17490644, 17655524, 17671186, 17724139, 18321996, 18347060, 18385519, 18519590, 18565826, 18701475, 18773488, 18801366, 19055748, 19179606, 19635798, 19784072, 19789323, 19874710, 19893985, 20053763, 20455091, 20562920, 20576520, 20801642, 21081648, 21685935, 21796367, 21846773, 22128911, 22158034, 22562246, 22614005, 22775504, 22911555, 23054398, 23295740, 23424071, 23637992, 23658826, 23671646, 23752226, 24095903, 24168186, 24228088, 24293287, 24305977, 24424621, 24448241, 24504364, 25025961]
- SNAI2 (Zinc finger protein SNAI2) represses transcription of [this gene product] [ExTRI, GOA, NTNU.Curated, Pavlidis2021, ReMap, SIGNOR, TRRUST, DoRothEA confidence A; PMID 11912130, 12855644, 15300012, 15311212, 16273209, 16943193, 17655524, 18385519, 19389926, 19448627, 19635798, 20053763, 20071775, 20139075, 20182623, 20332115, 20455091, 21081648, 21593765, 21796367, 22567133, 22899291, 22933707, 23031797, 23054398, 23160379, 23189137, 23518002, 23637992, 24297167, 24424621, 24703882]
- ZEB1 (Zinc finger E-box-binding homeobox 1) inhibits (majority of sources) or activates [this gene product] [ExTRI, GEREDB, HOCOMOCO, NTNU.Curated, ReMap, SIGNOR, TRRUST, DoRothEA confidence A; PMID 10949939, 12161443, 12508111, 12714599, 15311212, 15674322, 16424029, 16804902, 16862183, 17615296, 17655524, 17997862, 18321996, 18411277, 18487993, 18805502, 19435871, 19706487, 19839049, 19921427, 20139075, 20207041, 20332115, 21593765, 21771732, 22147512, 22249256, 23160379, 23518002, 23667256, 23743934, 23890107]
- ZEB2 (Zinc finger E-box-binding homeobox 2) represses transcription of [this gene product] [DoRothEA-A, ExTRI, HTRI, HTRIdb, NTNU.Curated, ORegAnno, ReMap, SIGNOR, TRRUST, DoRothEA confidence A; PMID 11430829, 12508111, 12714599, 12761851, 15026811, 15311212, 16061479, 16273209, 16862183, 17043655, 17615296, 17655524, 17660978, 18411277, 19424592, 20053763, 20455091, 20682777, 22227038, 22775504, 23376074, 24130169]
- TWIST1 (Twist-related protein 1) represses transcription of [this gene product] [DoRothEA-A, ExTRI, GEREDB, NTNU.Curated, PAZAR, SIGNOR, TFe, TRRUST, DoRothEA confidence A; PMID 15311212, 17487558, 18062917, 19272800, 19581928, 20053763, 20182623, 20714342, 20818389, 21796367, 21876555, 22899291, 23232513, 23331011, 23424071, 24157255]
- DNMT1 (DNA (cytosine-5)-methyltransferase 1) represses transcription of [this gene product] [ExTRI, GEREDB, TRRUST, DoRothEA confidence D; PMID 16887905, 17178861, 17575144, 18049164, 18974268, 19635753, 19881540, 21846773]
- TCF3 (Transcription factor E2-alpha) represses transcription of [this gene product] [ExTRI, NTNU.Curated, Pavlidis2021, SIGNOR, TRRUST, DoRothEA confidence D; PMID 11309385, 12508111, 16273209, 17490644, 20053763, 23555842, 26212009]
- TFAP2A (Transcription factor AP-2-alpha) activates (majority of sources) or inhibits [this gene product] [ARACNe-GTEx, DoRothEA-A, ExTRI, HTRI, HTRIdb, TRRUST, DoRothEA confidence A; PMID 10523846, 12391156, 12903198, 17224907, 21377456, 9328434, 9632747]
- ESR1 (Estrogen receptor) induces transcription of [this gene product] [DoRothEA-A, ExTRI, HTRI, HTRIdb, NTNU.Curated, PAZAR, RegNetwork, TRED, TRRUST, DoRothEA confidence A; PMID 12726856, 14500345, 17893710, 19383788, 19593637, 20101232]
- HDAC1 (Histone deacetylase 1) represses transcription of [this gene product] [TRRUST; PMID 18794357, 19182791, 20580679, 21184735, 21685935, 24424621]
- KLF4 (Krueppel-like factor 4) induces transcription of [this gene product] [ExTRI, NTNU.Curated, Pavlidis2021, ReMap, TRRUST, DoRothEA confidence A; PMID 20356845, 21746878, 22407433, 22854048, 23376074, 23451207]
- EZH2 (Histone-lysine N-methyltransferase EZH2) represses transcription of [this gene product] [ExTRI, Pavlidis2021, TRRUST; PMID 18377425, 21685935, 21770894, 22130667]
- KLF8 (Krueppel-like factor 8) induces transcription of [this gene product] [ExTRI, NTNU.Curated, TRRUST, DoRothEA confidence D; PMID 17671186, 20728449, 21151179, 23518002]
- TBX3 (T-box transcription factor TBX3) represses transcription of [this gene product] [ExTRI, GEREDB, SIGNOR; PMID 18829543, 20624445, 23190890, 25595898]
- YBX1 (Y-box-binding protein 1) induces transcription of [this gene product] [ExTRI, SIGNOR, TRRUST, DoRothEA confidence D; PMID 17072343, 21138866, 21876555, 24209753]
- HDAC2 (Histone deacetylase 2) represses transcription of [this gene product] [ENCODE-distal, TRRUST; PMID 19706751, 20714342, 21685935]
- LEF1 (Lymphoid enhancer-binding factor 1) represses transcription of [this gene product] [ExTRI, NTNU.Curated, Pavlidis2021; PMID 17452626, 22933707, 8892228]
- PPARG (Peroxisome proliferator-activated receptor gamma) induces transcription of [this gene product] [ExTRI, GEREDB, NTNU.Curated; PMID 20234816, 21159608, 22472882]
- SMAD3 (SMAD family member 3) represses transcription of [this gene product] [ExTRI, GEREDB, KEGG, NTNU.Curated, ReMap, DoRothEA confidence B; PMID 19597490, 21798735, 24424784]
- SMAD4 (SMAD family member 4) represses transcription of [this gene product] [ExTRI, NTNU.Curated, Pavlidis2021; PMID 17452626, 22775504, 24625091]
- VDR (Vitamin D3 receptor) induces transcription of [this gene product] [ARACNe-GTEx, ExTRI, GEREDB, NTNU.Curated, TRRUST, DoRothEA confidence A; PMID 16061479, 16804902, 22213313]
- WT1 (Wilms tumor protein) represses transcription of [this gene product] [ExTRI, RegNetwork, TRED, TRRUST, DoRothEA confidence A; PMID 10753894, 23298185, 23945386]
- AR (Androgen receptor) represses transcription of [this gene product] [HTRIdb, TRRUST, DoRothEA confidence D; PMID 18794357, 20610535]
- CTBP2 (C-terminal-binding protein 2) represses transcription of [this gene product] [ExTRI, SIGNOR; PMID 16356938, 21315774]
- CUX1 (Homeobox protein cut-like 1) represses transcription of [this gene product] [ExTRI, GEREDB, NTNU.Curated, Pavlidis2021, ReMap, DoRothEA confidence D; PMID 19635798, 20224295]
- CUX1 (Protein CASP) represses transcription of [this gene product] [ExTRI, GEREDB, NTNU.Curated, Pavlidis2021, ReMap, DoRothEA confidence D; PMID 19635798, 20224295]
- FOXM1 (Forkhead box protein M1) induces transcription of [this gene product] [ExTRI, GEREDB, NTNU.Curated, TRRUST, DoRothEA confidence D; PMID 16116478, 21311221]
- FOXQ1 (Forkhead box protein Q1) induces transcription of [this gene product] [ExTRI, TRRUST, DoRothEA confidence D; PMID 21285253, 23403865]
- HDAC3 (Histone deacetylase 3) represses transcription of [this gene product] [SIGNOR, TRRUST; PMID 20049841, 25726523]
- HIF1A (Hypoxia-inducible factor 1-alpha) represses transcription of [this gene product] [GEREDB, TRRUST, DoRothEA confidence D; PMID 16956360, 22295844]
- KLF6 (Krueppel-like factor 6) induces transcription of [this gene product] [ExTRI, ReMap, TRRUST, DoRothEA confidence B; PMID 16702959, 22277651]
- MITF (Microphthalmia-associated transcription factor) induces transcription of [this gene product] [ExTRI, NTNU.Curated, PAZAR, ReMap, TFactS, DoRothEA confidence B; PMID 11818451, 1999537]
- MTA1 (Metastasis-associated protein MTA1) represses transcription of [this gene product] [ExTRI, GEREDB, SIGNOR, TRRUST; PMID 18719363, 24424621]
- NFKB1 complex induces transcription of [this gene product] [ExTRI, TRRUST; PMID 16862183, 20683022]
- NFKB1+NFKB2 complex induces transcription of [this gene product] [ExTRI, TRRUST; PMID 16862183, 20683022]
- NFKB1+REL complex induces transcription of [this gene product] [ExTRI, TRRUST; PMID 16862183, 20683022]
- NFKB1+RELA complex induces transcription of [this gene product] [ExTRI, TRRUST; PMID 16862183, 20683022]
- NFKB1+RELB complex induces transcription of [this gene product] [ExTRI, TRRUST; PMID 16862183, 20683022]
- NFKB2 complex induces transcription of [this gene product] [ExTRI, TRRUST; PMID 16862183, 20683022]
- NFKB2+REL complex induces transcription of [this gene product] [ExTRI, TRRUST; PMID 16862183, 20683022]
- NFKB2+RELA complex induces transcription of [this gene product] [ExTRI, TRRUST; PMID 16862183, 20683022]
- NFKB2+RELB complex induces transcription of [this gene product] [ExTRI, TRRUST; PMID 16862183, 20683022]
- PARP1 (Poly [ADP-ribose] polymerase 1) induces transcription of [this gene product] [TRRUST; PMID 18773488, 21577210]
- PBX1 (Pre-B-cell leukemia transcription factor 1) induces transcription of [this gene product] [NTNU.Curated, Pavlidis2021, SIGNOR; PMID 21746878, 29437830]
- REL complex induces transcription of [this gene product] [ExTRI, TRRUST; PMID 16862183, 20683022]
- RELA complex induces transcription of [this gene product] [ExTRI, TRRUST; PMID 16862183, 20683022]
- RELA+RELB complex induces transcription of [this gene product] [ExTRI, TRRUST; PMID 16862183, 20683022]
- RELB complex induces transcription of [this gene product] [ExTRI, TRRUST; PMID 16862183, 20683022]
- REL+RELA complex induces transcription of [this gene product] [ExTRI, TRRUST; PMID 16862183, 20683022]
- REL+RELB complex induces transcription of [this gene product] [ExTRI, TRRUST; PMID 16862183, 20683022]
- SIRT1 (NAD-dependent protein deacetylase sirtuin-1) represses transcription of [this gene product] [TRRUST; PMID 21640770, 22249256]
- STAT3 (Signal transducer and activator of transcription 3) induces transcription of [this gene product] [TRRUST, DoRothEA confidence D; PMID 18320073, 22205702]
- TWIST2 (Twist-related protein 2) represses transcription of [this gene product] [SIGNOR, TRRUST, DoRothEA confidence D; PMID 19581928, 21796367]
- ZNF217 (Zinc finger protein 217) represses transcription of [this gene product] [ExTRI, TRRUST, DoRothEA confidence D; PMID 17130829, 21908891]
- ATXN1 (Ataxin-1) induces transcription of [this gene product] [SIGNOR; PMID 21315774]
- CBX7 (Chromobox protein homolog 7) induces transcription of [this gene product] [TRRUST; PMID 19706751]
- CTBP1 (C-terminal-binding protein 1) represses transcription of [this gene product] [SIGNOR; PMID 21681822]
- FOS (Protein c-Fos) induces transcription of [this gene product] [ExTRI, IntAct, PAZAR, DoRothEA confidence A; PMID 7630631]
- FOSB+JUN complex induces transcription of [this gene product] [ExTRI, NTNU.Curated; PMID 23929433]
- FOSB+JUNB complex induces transcription of [this gene product] [ExTRI, NTNU.Curated; PMID 23929433]
- FOSB+JUND complex induces transcription of [this gene product] [ExTRI, NTNU.Curated; PMID 23929433]
- FOSL1+JUN complex induces transcription of [this gene product] [ExTRI, NTNU.Curated; PMID 23929433]
- FOSL1+JUNB complex induces transcription of [this gene product] [ExTRI, NTNU.Curated; PMID 23929433]
- FOSL1+JUND complex induces transcription of [this gene product] [ExTRI, NTNU.Curated; PMID 23929433]
- FOSL2+JUN complex induces transcription of [this gene product] [ExTRI, NTNU.Curated; PMID 23929433]
- FOSL2+JUNB complex induces transcription of [this gene product] [ExTRI, NTNU.Curated; PMID 23929433]
- FOSL2+JUND complex induces transcription of [this gene product] [ExTRI, NTNU.Curated; PMID 23929433]
- FOS+JUN complex induces transcription of [this gene product] [ExTRI, NTNU.Curated; PMID 23929433]
- FOS+JUNB complex induces transcription of [this gene product] [ExTRI, NTNU.Curated; PMID 23929433]
- FOS+JUND complex induces transcription of [this gene product] [ExTRI, NTNU.Curated; PMID 23929433]
- FOXA2 (Hepatocyte nuclear factor 3-beta) induces transcription of [this gene product] [ARACNe-GTEx, ENCODE-distal, ENCODE-proximal, ExTRI, GEREDB, TRRUST, DoRothEA confidence A; PMID 20160041]
- FOXC1 (Forkhead box protein C1) represses transcription of [this gene product] [NTNU.Curated; PMID 22911555]
- FOXF1 (Forkhead box protein F1) induces transcription of [this gene product] [TRRUST, DoRothEA confidence D; PMID 24186199]
- FOXF2 (Forkhead box protein F2) induces transcription of [this gene product] [ExTRI, NTNU.Curated; PMID 11278651]
- FOXO3 (Forkhead box protein O3) induces transcription of [this gene product] [ExTRI, NTNU.Curated; PMID 21138866]
- FOXP3 (Forkhead box protein P3) regulates transcription of [this gene product] [HTRIdb; PMID 20554955]
- GATA3 (Trans-acting T-cell-specific transcription factor GATA-3) induces transcription of [this gene product] [GEREDB, PAZAR, ReMap, TRRUST, DoRothEA confidence A; PMID 20189993]
- GLI2 (Transcription activator GLI2) represses transcription of [this gene product] [ExTRI, NTNU.Curated, TRRUST, DoRothEA confidence D; PMID 23890107]
- HDAC4 (Histone deacetylase 4) represses transcription of [this gene product] [SIGNOR; PMID 25726523]
- HDGF (Hepatoma-derived growth factor) represses transcription of [this gene product] [TRRUST; PMID 22247069]
- HMGA1 (High mobility group protein HMG-I/HMG-Y) represses transcription of [this gene product] [ExTRI, TRRUST, DoRothEA confidence D; PMID 22276142]
- HMGA2 (High mobility group protein HMGI-C) induces transcription of [this gene product] [ExTRI, TRRUST, DoRothEA confidence D; PMID 19179606]
- HOXA7 (Homeobox protein Hox-A7) induces transcription of [this gene product] [TRRUST, DoRothEA confidence D; PMID 11742062]
- JUN complex induces transcription of [this gene product] [ExTRI, NTNU.Curated; PMID 23929433]
- JUN (Transcription factor Jun) induces transcription of [this gene product] [NTNU.Curated; PMID 23929433]
- JUNB complex induces transcription of [this gene product] [ExTRI, NTNU.Curated; PMID 23929433]
- JUNB+JUND complex induces transcription of [this gene product] [ExTRI, NTNU.Curated; PMID 23929433]
- JUND complex induces transcription of [this gene product] [ExTRI, NTNU.Curated; PMID 23929433]
- JUN+JUNB complex induces transcription of [this gene product] [ExTRI, NTNU.Curated; PMID 23929433]
- JUN+JUND complex induces transcription of [this gene product] [ExTRI, NTNU.Curated; PMID 23929433]
- LCOR (Ligand-dependent corepressor) induces transcription of [this gene product] [TRRUST, DoRothEA confidence D; PMID 22277651]
- LMO2 (Rhombotin-2) represses transcription of [this gene product] [TRRUST; PMID 17167821]
- MEIS2 (Homeobox protein Meis2) induces transcription of [this gene product] [NTNU.Curated, SIGNOR; PMID 21746878]
- MTA2 (Metastasis-associated protein MTA2) represses transcription of [this gene product] [ExTRI, TRRUST; PMID 20714342]
- MYB (Transcriptional activator Myb) represses transcription of [this gene product] [ExTRI, NTNU.Curated; PMID 22101269]
- NFKB1 (Nuclear factor NF-kappa-B p105 subunit) induces transcription of [this gene product] [TRRUST, DoRothEA confidence D; PMID 20683022]
- POU5F1 (POU domain, class 5, transcription factor 1) induces transcription of [this gene product] [ExTRI, NTNU.Curated; PMID 21798248]
- RB1 (Retinoblastoma-associated protein) induces transcription of [this gene product] [TRRUST; PMID 12391156]
- RBBP7 (Histone-binding protein RBBP7) represses transcription of [this gene product] [TRRUST; PMID 20714342]
- RELA (Transcription factor p65) induces transcription of [this gene product] [TRRUST, DoRothEA confidence D; PMID 20683022]
- SALL4 (Sal-like protein 4) represses transcription of [this gene product] [SIGNOR, TRRUST, DoRothEA confidence D; PMID 23954296]
- SATB2 (DNA-binding protein SATB2) represses transcription of [this gene product] [Pavlidis2021; PMID 28167342]
- SIX1 (Homeobox protein SIX1) represses transcription of [this gene product] [ExTRI, TRRUST, DoRothEA confidence D; PMID 22286765]
- SMAD2 (SMAD family member 2) represses transcription of [this gene product] [ExTRI, NTNU.Curated, Pavlidis2021; PMID 17452626]
- SMARCA4 (SWI/SNF-related matrix-associated actin-dependent regulator of chromatin subfamily A member 4) induces transcription of [this gene product] [TRRUST; PMID 20418909]
- SOX5 (Transcription factor SOX-5) represses transcription of [this gene product] [ExTRI, NTNU.Curated; PMID 24607904]
- SPDEF (SAM pointed domain-containing Ets transcription factor) induces transcription of [this gene product] [ExTRI, TRRUST, DoRothEA confidence D; PMID 23449978]
- TCF12 (Transcription factor 12) represses transcription of [this gene product] [ExTRI, TRRUST, DoRothEA confidence D; PMID 22130667]
- TFAP4 (Transcription factor AP-4) induces transcription of [this gene product] [ExTRI, NTNU.Curated, ReMap, DoRothEA confidence D; PMID 23752226]
- VHL (von Hippel-Lindau disease tumor suppressor) induces transcription of [this gene product] [NTNU.Curated; PMID 17060462]
- YY1 (Transcriptional repressor protein YY1) induces transcription of [this gene product] [Pavlidis2021; PMID 21685935]
- ZNF503 (Zinc finger protein 503) represses transcription of [this gene product] [SIGNOR; PMID 25538248]
- hsa-miR-9 targets the mRNA of [this gene product] [miRTarBase, miRecords; PMID 19572217, 20173740, 26206264, 27447934, 28107581, 33758511]
- hsa-miR-199a-5p targets the mRNA of [this gene product] [miRTarBase; PMID 25080937, 27347107]
- hsa-miR-224-5p targets the mRNA of [this gene product] [miRTarBase, ncRDeathDB; PMID 25804630, 22989374]
- hsa-miR-544 targets the mRNA of [this gene product] [miRTarBase; PMID 24940073, 26264654]
- hsa-miR-138-5p targets the mRNA of [this gene product] [miRTarBase; PMID 21770894]
- hsa-miR-155* targets the mRNA of [this gene product] [ncRDeathDB; PMID 25142507]
- hsa-miR-155-5p targets the mRNA of [this gene product] [ncRDeathDB; PMID 25142507]
- hsa-miR-200c targets the mRNA of [this gene product] [ncRDeathDB; PMID 21114921]
- hsa-miR-200c-5p targets the mRNA of [this gene product] [ncRDeathDB; PMID 21114921]
- hsa-miR-205-3p targets the mRNA of [this gene product] [ncRDeathDB; PMID 25427583]
- hsa-miR-205-5p targets the mRNA of [this gene product] [ncRDeathDB; PMID 25427583]
- hsa-miR-221 targets the mRNA of [this gene product] [ncRDeathDB; PMID 23637992]
- hsa-miR-221* targets the mRNA of [this gene product] [ncRDeathDB; PMID 23637992]
- hsa-miR-224* targets the mRNA of [this gene product] [ncRDeathDB; PMID 22989374]
- hsa-miR-23a-3p targets the mRNA of [this gene product] [miRTarBase; PMID 22752005]
- hsa-miR-25-3p targets the mRNA of [this gene product] [miRTarBase; PMID 22450326]
- hsa-miR-296-3p targets the mRNA of [this gene product] [miRTarBase; PMID 31672157]
- hsa-miR-30a-5p targets the mRNA of [this gene product] [miRTarBase; PMID 24812123]
- hsa-miR-34c-3p targets the mRNA of [this gene product] [miRTarBase; PMID 32586280]
- hsa-miR-421 targets the mRNA of [this gene product] [miRTarBase; PMID 27016414]
- hsa-miR-451a targets the mRNA of [this gene product] [ncRDeathDB; PMID 25550801]
- hsa-miR-451b targets the mRNA of [this gene product] [ncRDeathDB; PMID 25550801]
- hsa-miR-888-5p targets the mRNA of [this gene product] [miRTarBase; PMID 24480745]
- hsa-miR-92a-3p targets the mRNA of [this gene product] [miRTarBase; PMID 21148309]
- Small molecules without a cited paper, each acts on [this gene product]: 2375 [CancerDrugsDB]
- BANCR acts on [this gene product] [ncRDeathDB; PMID 24655544]
- MALAT1 acts on [this gene product] [ncRDeathDB; PMID 25600645]
- Phosphorylation at Ser36 by CDK2 [SIGNOR; PMID 23972993]; CCNA2 [SIGNOR; PMID 23972993]
- Phosphorylation at Thr40 by CDK2 [SIGNOR; PMID 23972993]; CCNA2 [SIGNOR; PMID 23972993]
- Phosphorylation at Ser146 by PLK1 [SIGNOR, Sparser; PMID 23972993]
- Cleavage at Asp750 by CASP3 [HPRD; PMID 11076937]
- Phosphorylation at Tyr753 by SRC [REACH, Reactome, SIGNOR, Sparser; PMID 27203386]
- Phosphorylation at Tyr754 by SRC [NCI-PID, PhosphoSite, REACH, Reactome, SIGNOR, Sparser; PMID 11836526, 15601859, 20371349, 27203386]
- Phosphorylation at Thr790 by PRKCD [PhosphoSite, REACH, SIGNOR, Sparser; PMID 27203386]
- Phosphorylation at Tyr797 by SRC [PhosphoSite, SIGNOR, Sparser; PMID 31286874]
- Ubiquitination at Lys816 by RNF43 [SIGNOR; PMID 31286874]
- Phosphorylation at Ser838 by CSNK2A1 [HPRD, KEA, PhosphoSite, SIGNOR; PMID 10671552]
- Phosphorylation at Ser840 by CSNK2A1 [KEA; PMID 10671552]
- Phosphorylation at Ser844 by CSNK1D [KEA, PhosphoSite, SIGNOR, phosphoELM; PMID 17353278]; CSNK1A1 [PhosphoSite, SIGNOR, phosphoELM; PMID 17353278]; CSNK1E [PhosphoSite, SIGNOR, phosphoELM; PMID 17353278]
- Phosphorylation at Ser847 by CSNK2A1 [HPRD, KEA, PhosphoSite; PMID 10671552]; GSK3B [HPRD, KEA, PhosphoSite, SIGNOR; PMID 10671552]
- Phosphorylation at Ser850 by CSNK2A1 [PhosphoSite]
- Phosphorylation at Ser851 by CSNK2A1 [HPRD, KEA, SIGNOR, phosphoELM; PMID 10671552]; CSNK2A2 [HPRD, KEA, phosphoELM; PMID 10671552]
- Phosphorylation at Ser853 by CSNK2A1 [HPRD, KEA, PhosphoSite, SIGNOR; PMID 10671552]
- Binding partners, no direction known: ACADVL [Lit-BM-17, SPIKE; PMID 16212417, 17145710]; ACTN4 [Lit-BM-17, SPIKE; PMID 16212417, 17145710]; CAV1 [InnateDB, NetPath; PMID 14706341, 19641024]; CFTR [HINT, SPIKE; PMID 17110338, 26618866, 17145710]; EZR [BioGRID, HPRD; PMID 10462524]; HSP90AA1 [Lit-BM-17, SPIKE; PMID 16212417, 17145710]; HSPD1 [Lit-BM-17, SPIKE; PMID 16212417, 17145710]; IQGAP1 [HPRD, Wang; PMID 10608854]; JUP [BioGRID, HINT, HPRD, InnateDB, KEGG, Wang; PMID 1639850, 8207061, 11801604, 14517306, 17524503, 34591612, 8074697, 10959047, 11226248, 7542250, 7890674, 16546130, 9700170]; KRT1 [Lit-BM-17, SPIKE; PMID 16212417, 17145710]; KRT9 [Lit-BM-17, SPIKE; PMID 16212417, 17145710]; LMNA [Lit-BM-17, SPIKE; PMID 16212417, 17145710]; MYO6 [BioGRID, HINT, InnateDB; PMID 23007415, 17664339]; NDRG1 [HPRD, SPIKE; PMID 17220478, 17145710]; PKP4 [BioGRID, HINT, Lit-BM-17; PMID 12615965, 34591612, 25468996]; PLEKHA7 [HINT, IntAct; PMID 19041755, 28877994, 34591612]; POLR2E [Lit-BM-17, SPIKE; PMID 16212417, 17145710]; PPP1CA [HPRD, InnateDB, Lit-BM-17, SPIKE; PMID 17274640, 25468996, 17145710]; RRM2 [HPRD, SPIKE; PMID 12655059]; SKP2 [BioGRID, HINT, SPIKE; PMID 20717963, 15014502, 18239684, 19270695, 22770219, 26474281]; TGM2 [Lit-BM-17, SPIKE; PMID 16212417, 17145710]; VCL [HINT, HPRD, InnateDB; PMID 9405455, 9535896, 17664339]; XRCC5 [Lit-BM-17, SPIKE; PMID 16212417, 17145710]

Intercellular roles and location: adhesion, cell adhesion, cell surface, cell surface ligand, extracellular, intracellular, plasma membrane, plasma membrane transmembrane, transmembrane
SIGNOR pathways: Hippo Signaling
NetPath pathways: Epidermal growth factor receptor (EGFR); Fibroblast growth factor-1 (FGF1); Gastrin; Wnt

Target: CDH1
Identifier: P12830
Protein name: Cadherin-1